accBC-yqhY
Bacillus subtilis 168, DBTBS 4.1

Genes
Genes Synonyms Direction Genome position Function COG ID
accB yqhW - 2531718..2532197 COG0511I
accC yqhX - 2530354..2531706 COG0439I
yqhY
- 2529926..2530333 COG1302S

Operon evidence: Northern blotting (2.9 kb transcript)
Reference: Marini P, et al. (1995), BSORF
Comments: Northern blotting results in BSORF also show a accBC-yqhY-nusB-folD readthrough transcript.

Promoters

No Data

Terminator

Terminator sequence Absolute position Position from stop codon Free energy [kcal/mol] Downstream of
CCAAGGGGAGGGCGGCCCTTTGGTTTTTTTACA
     >>>       <<<
2529892..2529904
22..34
-4.0
yqhY
